Candidate Homo sapiens genes, from OCR of the figure and alias matching: SLC7A6OS, AXIN1, AXIN2, CTNNB1, WNT1, WNT2, WNT2B, WNT3, WNT3A, WNT4, WNT6, WNT7A, WNT7B, WNT8A, WNT8B, WNT9A, WNT9B, WNT10A, WNT10B, WNT11, WNT16, WNT5A, WNT5B, ZBTB7A, CREBRF, DVL1, DVL1P1, DVL2, DVL3

Caption: Small molecules inhibit Wnt pathway. Small molecules inhibit breast cancer growth by targeting Wnt pathway via promoting degradation of β-catenin. IWR1 inhibits Wnt pathway by stimulating the degradation of β-catenin via activating Axin 1 and XAV939 inhibits Wnt pathway by blocking the degradation of Axin 1. NSC668036 and FJ9 inhibits Wnt signaling pathway by targeting Dishevelled via binding with Fizzled receptor.
Paper: Tumor microenvironment pathways: Cross regulation in breast cancer metastasis. Rama Rao Malla, et al. Genes Dis. 2022 Mar;9(2):310-324. PMC8843880, F5
Pathway figure: Tumor microenvironment pathways: Cross regulation in breast cancer metastasis
